A mathematical model

Component EH_
  d(EH_)/dtime = k9 * H_ * E_ + k15 * EH - (k10 * EH_ + k16 * EH_)
Component ENa_
  d(ENa_)/dtime = k7 * E_ * Na_ + k13 * ENa - (k8 * ENa_ + k14 * ENa_)
Component reaction_constants
  W = H_ / (H_ + KH)
  k13 = 2.41 * W
  k14 = 2.41 * W
  k15 = 0.48 * W
  k16 = 0.48 * W
  k17 = 2.41 * W
  k18 = 2.41 * W
Component EH
  d(EH)/dtime = k3 * H * E + k16 * EH_ - (k4 * EH + k15 * EH)
Component ENH4_
  d(ENH4_)/dtime = k11 * NH4_ * E_ + k17 * ENH4 - (k12 * ENH4_ + k18 * ENH4_)
Component E
  d(E)/dtime = k2 * ENa + k4 * EH + k6 * ENH4 - (k1 * Na * E + k3 * H * E + k5 * NH4 * E)
Component ENa
  d(ENa)/dtime = k1 * E * Na + k14 * ENa_ - (k2 * ENa + k13 * ENa)
Component ENH4
  d(ENH4)/dtime = k5 * NH4 * E + k18 * ENH4_ - (k6 * ENH4 + k17 * ENH4)
Component E_
  d(E_)/dtime = k8 * ENa_ + k10 * EH_ + k12 * ENH4_ - (k7 * Na_ * E_ + k9 * H_ * E_ + k11 * NH4_ * E_)

This is Mathematical Models of Ionic Transport in the Distal Tubule of the Rat (CellML model).

Publication: PMID 11457714

This CellML model is a description of Chang and Fujita's 2001 mathematical model of a Na-H exchanger in the distal tubule of the rat: it is one component of an overall model of acid/base transport in a distal tubule.
ABSTRACT: The purpose of this study is to develop a numerical model that simulates acid-base transport in rat distal tubule. We have previously reported a model that deals with transport of Na(+), K(+), Cl(-), and water in this nephron segment (Chang H and Fujita T. Am J Physiol Renal Physiol 276: F931-F951, 1999). In this study, we extend our previous model by incorporating buffer systems, new cell types, and new transport mechanisms. Specifically, the model incorporates bicarbonate, ammonium, and phosphate buffer systems; has cell types corresponding to intercalated cells; and includes the Na/H exchanger, H-ATPase, and anion exchanger. Incorporation of buffer systems has required the following modifications of model equations: new model equations are introduced to represent chemical equilibria of buffer partners [e.g., pH = pK(a) + log(10) (NH(3)/NH(4))], and the formulation of mass conservation is extended to take into account interconversion of buffer partners. Furthermore, finite rates of H(2)CO(3)-CO(2) interconversion are taken into account in modeling the bicarbonate buffer system. Owing to this treatment, the model can simulate the development of disequilibrium pH in the distal tubular fluid. For each new transporter, a state diagram has been constructed to simulate its transport kinetics. With appropriate assignment of maximal transport rates for individual transporters, the model predictions are in agreement with free-flow micropuncture experiments in terms of HCO reabsorption rate in the normal state as well as under the high bicarbonate load. Although the model cannot simulate all of the microperfusion experiments, especially those that showed a flow-dependent increase in HCO reabsorption, the model is consistent with those microperfusion experiments that showed HCO reabsorption rates similar to those in the free-flow micropuncture experiments. We conclude that it is possible to develop a numerical model of the rat distal tubule that simulates acid-base transport, as well as basic solute and water transport, on the basis of tubular geometry, physical principles, and transporter kinetics. Such a model would provide a useful means of integrating detailed kinetic properties of transporters and predicting macroscopic transport characteristics of this nephron segment under physiological and pathophysiological settings.
The original paper reference is cited below:
A numerical model of acid-base transport in rat distal tubule, Hangil Chang and Toshiro Fujita, 2001, American Journal of Physiology , 281, F222-F243. PubMed ID: 11457714 .